Category: Radioulnar Synostosis with Amegakaryocytic Thrombocytopenia
Organism: Homo sapiens
Source: DisGeNet, disease

Members (2):
1. HOXA11, MECOM